Relations of Homo sapiens MIR4738 in Comparative Toxicogenomics Database, through Pathway Commons

MIR4738 is affected by sodium arsenite [PMID 34032870].